EC 3.5.1.56: N,N-dimethylformamidase (BRENDA)
Reaction: N,N-Dimethylformamide + H2O = Dimethylamine + formate
Class: Hydrolases > Acting on carbon-nitrogen bonds, other than peptide bonds > In linear amides
Synonyms: C0214_26885, DFMase, dimethylformamidase, dmfA1, dmfA2, DMFase, N,N-dimethylformamidase
KEGG pathways: Cyanoamino acid metabolism; Glyoxylate and dicarboxylate metabolism; Nitrogen metabolism
MetaCyc pathways: cyanide detoxification II

Schär, H.P.; Holzmann, W.; Ramos Tombo, G.M.; Ghisalba, O. Purification and characterization of N,N-dimethylformamidase from Pseudomonas DMF 3/3 (1986), Eur. J. Biochem., 158, 469-475.
Organisms: Pseudomonas sp., Pseudomonas sp. DMF 3/3
Natural substrates and products: N,N-dimethylformamide + H2O -> dimethylamine + formate [Pseudomonas sp., Pseudomonas sp. DMF 3/3]
Substrates and products: formamide + H2O -> NH3 + formate (3.8% of the activity with N,N-dimethylformamide) [Pseudomonas sp.]; less than 1% of the activity with N,N-dimethylformamide: acetamide, acrylamide, butyramide [Pseudomonas sp., Pseudomonas sp. DMF 3/3]; N,N-diethylformamide + H2O -> diethylamine + formate (2.6% of the activity with N,N-dimethylformamide) [Pseudomonas sp., Pseudomonas sp. DMF 3/3]; N,N-dimethylacetamide + H2O -> dimethylamine + acetate (3.4% of the activity with N,N-dimethylformamide) [Pseudomonas sp.]; N-ethylformamide + H2O -> ethylamine + formate (31.5% of the activity with N,N-dimethylformamide) [Pseudomonas sp., Pseudomonas sp. DMF 3/3]; N-methylformamide + H2O -> methylamine + formate (14.8% of the activity with N,N-dimethylformamide) [Pseudomonas sp., Pseudomonas sp. DMF 3/3]; prolinamide + H2O -> NH3 + proline (1.6% of the activity with N,N-dimethylformamide) [Pseudomonas sp.]
Metals and ions: Fe (iron protein) [Pseudomonas sp.]
Inhibitors (-): 2,2'-dipyridyl [Pseudomonas sp.]; EDTA [Pseudomonas sp.]
KM: 13.8 mM for N,N-Dimethylformamide [Pseudomonas sp.]
Specific activity: 1.98 µmol/min/mg [Pseudomonas sp.]
Subunits: tetramer (alpha2beta2, 2 * 15000 + 2 * 105000, SDS-PAGE) [Pseudomonas sp.]
Molecular weight: 15000 Da (alpha2beta2, 2 * 15000 + 2 * 105000, SDS-PAGE) [Pseudomonas sp.]; 105000 Da (alpha2beta2, 2 * 15000 + 2 * 105000, SDS-PAGE) [Pseudomonas sp.]; 250000 Da (gel filtration) [Pseudomonas sp.]
pH optimum: 5-6 [Pseudomonas sp.]; 7.5 (optimal pH for temperatures of 45°C and 50°C) [Pseudomonas sp.]
pH range: 3-9.5 (pH 3: 72% of activity maximum, pH 9.5: 73% of activity maximum) [Pseudomonas sp.]
Temperature optimum: 40 °C [Pseudomonas sp.]
Temperature range: 20-80 °C (20°C: 20% of activity maximum, 80°C: 10% of activity maximum) [Pseudomonas sp.]
Thermal stability: 20 °C (optimal stability below) [Pseudomonas sp.]; 60 °C (30 min, complete loss of activity) [Pseudomonas sp.]

Hasegawa, Y.; Matsuo, M.; Sigemoto, Y.; Sakai, T.; Tokuyama, T. Purification and characterisation of N,N-dimethylformamidase from Alcaligenes sp. KUFA-1 (1997), J. Ferment. Bioeng., 84, 543-547.
Organisms: Alcaligenes sp., Alcaligenes sp. KUFA-1
Natural substrates and products: N,N-dimethylformamide + H2O -> dimethylamine + formate [Alcaligenes sp., Alcaligenes sp. KUFA-1]
Substrates and products: N,N-diethylformamide + H2O -> diethylamine + formate (29% of the activity with N,N-dimethylformamide) [Alcaligenes sp., Alcaligenes sp. KUFA-1]; N,N-dimethylacetamide + H2O -> dimethylamine + acetate (31% of the activity with N,N-dimethylformamide) [Alcaligenes sp., Alcaligenes sp. KUFA-1]
Inhibitors (-): 2,2'-dipyridyl [Alcaligenes sp.]; 8-hydroxyquinoline [Alcaligenes sp.]; EDTA [Alcaligenes sp.]; Mg2+ (64% inhibition, 1 mM) [Alcaligenes sp.]; Mn2+ (50% inhibition, 1 mM) [Alcaligenes sp.]
Ki: 1 mM for Mn2+ [Alcaligenes sp.]
KM: 1.28 mM for N,N-Dimethylformamide [Alcaligenes sp.]
Specific activity: 26.25 µmol/min/mg [Alcaligenes sp.]
Subunits: tetramer (alpha2beta2, 2 * 16000 + 2 * 74000) [Alcaligenes sp.]
Molecular weight: 16000 Da (alpha2beta2, 2 * 16000 + 2 * 74000) [Alcaligenes sp.]; 74000 Da (alpha2beta2, 2 * 16000 + 2 * 74000) [Alcaligenes sp.]; 180000 Da (gel filtration) [Alcaligenes sp.]
pH optimum: 6.6 [Alcaligenes sp.]
pH range: 4-11 [Alcaligenes sp.]
Temperature optimum: 55 °C [Alcaligenes sp.]
Temperature range: 10-60 °C [Alcaligenes sp.]
Thermal stability: 50 °C (30 min, stable) [Alcaligenes sp.]; 60 °C (30 min, complete loss of activity) [Alcaligenes sp.]

Veeranagouda, Y.; Emmanuel Paul, P.V.; Gorla, P.; Siddavattam, D.; Karegoudar, T.B. Complete mineralisation of dimethylformamide by Ochrobactrum sp. DGVK1 isolated from the soil samples collected from the coalmine leftovers (2006), Appl. Microbiol. Biotechnol., 71, 369-375.
Organisms: Ochrobactrum sp., Ochrobactrum sp. DGVK1
Protein: isolated from soil samples collected from coalmine leftovers; DGVK1 [Ochrobactrum sp., Ochrobactrum sp. DGVK1]
Natural substrates and products: N,N-dimethylformamide + H2O -> dimethylamine + formate (catabolic pathway and related enzymes, degradation by strain DGVK1 leads to accumulation of ammonia and dimethylamine, overview) [Ochrobactrum sp., Ochrobactrum sp. DGVK1]
Substrates and products: N,N-dimethylformamide + H2O -> dimethylamine + formate [Ochrobactrum sp., Ochrobactrum sp. DGVK1]
Specific activity: 0.481 µmol/min/mg (DMFase in cell-free extract of strain DGVK1) [Ochrobactrum sp.]
Source tissue: strain DGVK1 is able to grow on N,N-dimethylformamide as sole carbon and nitrogen source, overview [Ochrobactrum sp.]
pH optimum: 7.2 (assay at) [Ochrobactrum sp.]
Temperature optimum: 50 °C (assay at) [Ochrobactrum sp.]
Cloning: DNA and amino acid sequence determination and analysis, expression in Escherichai coli [Ochrobactrum sp.]
Application: environmental protection (the enzyme activity is useful to treat industrial effluent containing dimethylformamide obtained from pharmaceutical industry) [Ochrobactrum sp.]
Names used: dimethylformamidase [Ochrobactrum sp.]; DMFase [Ochrobactrum sp.]

Dziewit, L.; Dmowski, M.; Baj, J.; Bartosik, D. Plasmid pAMI2 of Paracoccus aminophilus JCM 7686 carries N,N-dimethylformamide degradation-related genes whose expression is activated by a LuxR family regulator (2010), Appl. Environ. Microbiol., 76, 1861-1869.
Organisms: Paracoccus aminophilus
Protein: JCM 7686
Reaction and mechanism: N,N-dimethylformamide + H2O = dimethylamine + formate (an enzyme of high substrate specificity that catalyzes the first step in the degradation of N,N-dimethylformamide)
Natural substrates and products: N,N-dimethylformamide + H2O -> dimethylamine + formate (an enzyme of high substrate specificity that catalyzes the first step in the degradation of N,N-dimethylformamide)
Substrates and products: N,N-dimethylformamide + H2O -> dimethylamine + formate (N,N-dimethylformamide, a toxic solvent used in the chemical industry, is frequently present in industrial waste)
Function: physiological function (plasmid pAMI2 of Paracoccus aminophilus JCM 7686 carries genetic information which is crucial for the methylotrophic growth, using N,N-dimethylformamide as the sole source of carbon and energy. The plasmid carries a three-gene cluster coding for DmfR, a transcription regulator of the LuxR familiy and two subunits, DmfA1 and DmfA2 of N,N-dimethylformamidase, an enzyme of high substrate specificity that catalyzes the first step in the degradation of N,N-dimethylformamide)
Subunits: plasmid pAMI2 of Paracoccus aminophilus JCM 7686 carries genetic information which is crucial for the methylotrophic growth, using N,N-dimethylformamide as the sole source of carbon and energy. The plasmid carries a three-gene cluster coding for DmfR, a transcription regulator of the LuxR familiy and two subunits, DmfA1 and DmfA2 of N,N-dimethylformamidase, an enzyme of high substrate specificity that catalyzes the first step in the degradation of N,N-dimethylformamide
Names used: DFMase; N,N-dimethylformamidase

Lu, X.; Wang, W.; Zhang, L.; Hu, H.; Xu, P.; Wei, T.; Tang, H. Molecular mechanism of N,N-dimethylformamide degradation in Methylobacterium sp. strain DM1 (2019), Appl. Environ. Microbiol., 85, e00275-19 .
Organisms: Methylobacterium sp. DM1
Protein: A0A2Y9CJ10
Natural substrates and products: N,N-dimethylformamide + H2O -> dimethylamine + formate
Metals and ions: Cu2+ (slight activation); Fe2+ (slight activation)
Inhibitors (-): Ca2+ (slight inhibition); Co2+ (slight inhibition); Cr2+ (slight inhibition)
KM: 27.6 mM for N,N-Dimethylformamide (pH 6.5, 37°C, recombinant enzyme)
Function: metabolism (the enzyme is important and initial in the N,N-dimethylformamide (DMF) degradation pathway, transcriptional analysis of genes specific to DMF degradation, overview); physiological function (the enzyme is responsible for N,N-dimethylformamide degradation, molecular mechanism, overview)
Source tissue: strain DM1 can utilize N,N-dimethylformamide, DMA, MA, methanol, ethanol, formamide, toluene, glycerol, and trisodium citrate as the sole source of carbon or carbon and nitrogen
Subunits: heterotetramer (recombinent enzyme, alpha2beta2, 2 * 20000, alpha-subunit, + 2 * 80000, beta-subunit, SDS-PAGE); secondary structure analysis
Molecular weight: 200000 Da (recombinant His6-tagged enzyme, native PAGE)
pH optimum: 6.5 (recombinant enzyme)
Temperature optimum: 50 °C (recombinant enzyme)
Cloning: encoded on plasmid pLVM1, DNA and amino acid sequence determination and analysis, genetic organization, sequence comparisons and phylogenetic analysis, recombinant expression of His6-tagged enzyme in Escherichia coli strain BL21(DE3)
Purification: recombinant His6-tagged enzyme from Escherichia coli strain BL21(DE3) by nickel affinity chromatography
Names used: C0214_26885 (locus name); dmfA1; dmfA2; DMFase; N,N-dimethylformamidase